Type: protein
Organism: Homo sapiens

Targets:
[this protein] up-regulates the activity of ERCC4/ERCC1 (complex) by deubiquitination. PMID 25538220
[this protein] up-regulates the activity of SPDL1 by deubiquitination. PMID 30258100

Regulator: USP45
Identifier: Q70EL2
Protein name: Ubiquitin carboxyl-terminal hydrolase 45